# Protocadherin gamma-B7 (gene PCDHGB7, UniProt Q9Y5F8, HMDBP07928, locus 5q31); also called PCDH-gamma-B7

Organism: Homo sapiens
Location: Cell membrane; Single-pass type I membrane protein
General function: Involved in calcium ion binding
Specific function: Potential calcium-dependent cell-adhesion protein. May be involved in the establishment and maintenance of specific neuronal connections in the brain
Domains: Cadherin (PF00028), Cadherin_2 (PF08266)

## Associated metabolites
Calcium

## Gene Ontology
Component: cell part; membrane; plasma membrane
Function: ion binding; cation binding; metal ion binding; binding; calcium ion binding
Process: cellular process; cell adhesion; cell-cell adhesion; homophilic cell adhesion

## References
PMID 15489334, PMID 10380929